Reaction: ATP + D-Alanyl-D-lactate + UDP-N-acetylmuramoyl-L-alanyl-D-gamma-glutamyl-meso-2,6-diaminopimelate <-> ADP + Phosphate + UDP-N-acetylmuramoyl-L-alanyl-D-glutamyl-6-carboxy-L-lysyl-D-alanyl-D-lactate (SABIO-RK)

Escherichia coli: UDP-N-acetylmuramoyl-tripeptide---D-alanyl-D-alanine ligase (EC 6.3.2.10), murF (P11880). Source: Molecular basis for vancomycin resistance in Enterococcus faecium BM4147: biosynthesis of a depsipeptide peptidoglycan precursor by vancomycin resistance proteins VanH and VanA (PMID 1931965).
  - UDP-N-acetylmuramoyl-L-alanyl-D-gamma-glutamyl-meso-2,6-diaminopimelate + ATP + D-Alanyl-D-lactate => UDP-N-acetylmuramoyl-L-alanyl-D-glutamyl-6-carboxy-L-lysyl-D-alanyl-D-lactate + ADP + Phosphate; recombinant; pH 8.6, 37 °C; concentration(ATP) 0.001 M, Km(D-Alanyl-D-lactate) 9.5e-05 M, kcat/Km(D-Alanyl-D-lactate) 1.5e+05 M^-1 s^-1, concentration(UDP-N-acetylmuramoyl-L-alanyl-D-gamma-glutamyl-meso-2,6-diaminopimelate) 2.5e-05 M, concentration(D-Alanyl-D-lactate) 5e-05 to 0.02 M, kcat 13.83 s^-1